Chlorpyrifos (part 1 of 2)
Danio rerio, Comparative Toxicogenomics Database, MeSH D004390

Chlorpyrifos results in increased expression of mRNA:
- abca1a, abcc3, abcf2a, ABI3BP, acat2, adh8a, ak4, amy2a, anxa2a, aqp8a.1, arg2, arl5c, arrdc3a, atf3, bmal1b, cahz, ccdc6b, ccn2a, cdh1, cdk12, cdkn1bb, cebpa, cebpb, cntn2, sst6.1, cox6b1, cpa5, cpb1, csrp1a, cst3, ctrb.1, ctsc, ctsl.1, cuedc1a, cygb1, cyp3c1, cyp51a1, cyp8b1.3, dhcr7, dnaja3a, dpp7, dusp2, dusp5, ebag9, efhd1, egr2a, egr2b, eif4a1a, eif4ebp3l, ela2, ela2l, ela3l, erf, ero1a, errfi1a, f13a1b, fam107b, fbxw11b, fdps, flnba, flot1a, fn1a, fosl2, get3, glud1a, gnrh3, gnsa, h1-10, hbegfa, her4.5, hif1al, hif1an, hmgcs1, hnrpkl, hp, hspa8, igfbp1a, ilk, ing3, insig1, itm2cb, ivns1abpb, junba, junbb, kdr, klf2b, krt18a.1, laptm4a, ldha, lef1, lima1a, lipg, lonp2, lpla, metrnla, mhc1uda, mhc1uea, mibp, midn, mindy3, mmp14b, mob3a, moxd1, msmo1, ncalda, nccrp1, ncf1, nedd4l, npas4a, npffl, nrip1b, oprl1, or42c4, p4ha1b, pde4ba, per2, pes1, pfkfb3, PFKFB4, pgp, phlda2, plk2b, plk3, pmelb, pnp5a, pou3f2b, ppiaa, ppp1cab, ppp1r12a, prdx6, prickle2b, psen1, ptgs2a, rasgef1ba, rgs13a, rrad, s100a10b, s100b, saa, uba2, scd, serpina1, sh3bp5la, slc13a2, slc16a3b, slc25a43, slc34a2b, slc3a2b, slc43a2a, slc44a5b (PMID 21356183)
- slc49a4, slit2, smad7, snapin, snrkb, sox3, sox4a, spag1a, spry4, spsb4a, srgn, ssh2a, stap2a, sulf2b, tfpia, timp2b, tp63, tpte, tuba1b, uap1, usp7, ucn1, vangl2, vtg2, vtg4, znf346 (PMID 21356183)
- actc2, bag3, bco1l, desma, flnca, hspb8, mybpc2b, myoz3a, pck1, tat, tcap, tnnt2c, tppp3, vgf, xirp1 (PMID 34748799)
- cimap1b, cyp11a1.1, dio1, hsd17b3, igfbp1a, insl3, nanos2, pou5f3, star, sycp3, thraa (PMID 34571837)
- abcb5, cyp1a, cyp3a65, nr1i2, ugt1a1 (PMID 26998704)
- bcl2a, ccnd1, esr1, myca, vtg1 (PMID 26079056)
- dio3b, trh, tshba (PMID 32738127)
- anxa1b, ndufa2 (PMID 28391457)
- bdnf, fosab (PMID 29626809)
- casp8, cyp19a1a (PMID 31521933)
- mt-co1, gstp1.1 (PMID 29653490)
- dre-mir-143-1, mir145 (PMID 36769379)
- cisha (PMID 26178833)
- gap43 (PMID 27018022)
- hspb11 (PMID 27029555)

Chlorpyrifos results in decreased expression of mRNA:
- acp5a, adgb, angptl4, anxa1c, ascl1a, bmp5, btg4, btr12, ccl19a.1, ccl44, ccna1, ccna2, ccnb1, ccnb2, cdca7a, cdkl1, cfap43, cfd, cldnd, cldng, clxn, col17a1b, cul3a, cyp26a1, cyt1, decr1, dio2, dlx4b, dus2, dut, ech1, eci1, efhb, elovl6l, fabp10a, fsip1, ftr83, galk2, gmnn, gstt1b, h1m, hnrnpk, hsp70.3, hsp90aa1.2, icn2, ifi30a, ift57, inab, inppl1b, kif11, lad1, loxl2b, mdkb, mfge8b, mhc2dab, mpv17, nanog, ncapg, ndc80, nucks1a, or30bx1, org, pacsin3, pax9, pdgfrl, pdk2b, pola1, polr1e, ppat, psmb10, psmb8a, psmb9a, riok1, rnf32, rnf41l, rpl10, rsph14, runx2a, scarb1, slbp, slc2a10, sox21a, srp68, tcf25, thrb, thy1, top2a, tsc1a, vsig10, wnt11, zfand2a, zp2.2, zp3, zp3a.1 (PMID 21356183)
- acaca, acox3, mt-co1, cpt1aa, fasn, gck, gpx1a, pck1, pklr, pparab, pparg, srebf1, ucp2 (PMID 30423371)
- dio3a, esr1, gas5, igfbp1a, inha, inhbb (PMID 36769379)
- amh, dio3b, gja1b, gsdf (PMID 34571837)
- ache, cat, sult1st6 (PMID 26998704)
- bmp4, fabp6, mef2ca (PMID 31384916)
- elavl1a, gfap, mbpa (PMID 27018022)
- manf, syn2a, tuba1b (PMID 29605586)
- nkx2.4b, slc5a5, tpo (PMID 32738127)
- bcl2a, sod2 (PMID 29653490)
- bco1, npas4a (PMID 34748799)
- cxcl18b, tshba (PMID 31521933)
- baxa (PMID 26079056)

Chlorpyrifos affects the expression of mRNA:
- acaca, cpt1aa, dio1, dio2, igfbp1a, pax8, pparab, pparg, thraa, thrb, tnfa, ttr, ugt1ab (PMID 32738127)
- dazl, igf3 (PMID 34571837)
- il1b (PMID 31521933)
- sod2 (PMID 30423371)

Chlorpyrifos results in decreased expression of protein:
- ache (PMID 30612050)
- cat (PMID 28407539)
- syn2a (PMID 29605586)

Chlorpyrifos results in decreased activity of protein:
- ache (PMID 27018022)
- cyp1a (PMID 28982082)

Chlorpyrifos affects the activity of protein:
- ache (PMID 26998704)

Chlorpyrifos results in increased expression of protein:
- bdnf (PMID 29626809)

Chlorpyrifos results in increased expression of protein modified form:
- foxo3a (PMID 32738127)

Chlorpyrifos results in increased phosphorylation of protein:
- foxo3a (PMID 36769379)

Interactions in context:
- [Copper co-treated with Chlorpyrifos] results in increased expression of ABCA1A mRNA (PMID 21356183)
- [Copper co-treated with Chlorpyrifos] results in decreased expression of ABCA5 mRNA (PMID 21356183)
- [Copper co-treated with Chlorpyrifos] results in increased expression of ABCF2 mRNA (PMID 21356183)
- [Copper co-treated with Chlorpyrifos] results in decreased expression of ABHD2B mRNA (PMID 21356183)
- [Copper co-treated with Chlorpyrifos] results in increased expression of ACACA mRNA (PMID 21356183)
- [Ethylenethiourea co-treated with Chlorpyrifos] results in increased expression of ACACA mRNA (PMID 32738127)
- [Copper co-treated with Chlorpyrifos] results in increased expression of ACAT2 mRNA (PMID 21356183)
- [Copper co-treated with Chlorpyrifos] results in increased expression of ACTL6A mRNA (PMID 21356183)
- [Copper co-treated with Chlorpyrifos] results in decreased expression of ADGB mRNA (PMID 21356183)
- [Copper co-treated with Chlorpyrifos] results in decreased expression of ADHFE1 mRNA (PMID 21356183)
- [Copper co-treated with Chlorpyrifos] results in increased expression of AK4 mRNA (PMID 21356183)
- [Copper co-treated with Chlorpyrifos] results in decreased expression of AKAP9 mRNA (PMID 21356183)
- [Copper co-treated with Chlorpyrifos] results in increased expression of AMPD3 mRNA (PMID 21356183)
- [Copper co-treated with Chlorpyrifos] results in decreased expression of ANGPTL4 mRNA (PMID 21356183)
- [Copper co-treated with Chlorpyrifos] results in decreased expression of APOA2 mRNA (PMID 21356183)
- [Copper co-treated with Chlorpyrifos] results in increased expression of APOC1 mRNA (PMID 21356183)
- [Copper co-treated with Chlorpyrifos] results in decreased expression of APPA mRNA (PMID 21356183)
- [Copper co-treated with Chlorpyrifos] results in decreased expression of ATP1B1A mRNA (PMID 21356183)
- [Copper co-treated with Chlorpyrifos] results in decreased expression of ATP2A1L mRNA (PMID 21356183)
- [Copper co-treated with Chlorpyrifos] results in increased expression of ATXN7L2 mRNA (PMID 21356183)
- [Copper co-treated with Chlorpyrifos] results in decreased expression of AZIN1A mRNA (PMID 21356183)
- [Chlorpyrifos co-treated with cyhalothrin] results in decreased expression of BAXA mRNA (PMID 31521933)
- [Malathion co-treated with Chlorpyrifos] results in decreased expression of BAXA mRNA (PMID 31521933)
- [Copper co-treated with Chlorpyrifos] results in decreased expression of BMP5 mRNA (PMID 21356183)
- [Copper co-treated with Chlorpyrifos] results in increased expression of BNIP3L mRNA (PMID 21356183)
- [Copper co-treated with Chlorpyrifos] results in increased expression of BNIP3LB mRNA (PMID 21356183)
- [Copper co-treated with Chlorpyrifos] results in increased expression of BPNT1 mRNA (PMID 21356183)
- [Copper co-treated with Chlorpyrifos] results in decreased expression of BTBD10A mRNA (PMID 21356183)
- [Copper co-treated with Chlorpyrifos] results in decreased expression of BTG4 mRNA (PMID 21356183)
- [Copper co-treated with Chlorpyrifos] results in decreased expression of BTR12 mRNA (PMID 21356183)
- [Copper co-treated with Chlorpyrifos] results in increased expression of CAHZ mRNA (PMID 21356183)
- [Copper co-treated with Chlorpyrifos] results in decreased expression of CALB2A mRNA (PMID 21356183)
- [Chlorpyrifos co-treated with cyhalothrin] results in increased expression of CASP9 mRNA (PMID 31521933)
- [Malathion co-treated with Chlorpyrifos co-treated with cyhalothrin] results in increased expression of CASP9 mRNA (PMID 31521933)
- [Chlorpyrifos co-treated with cyhalothrin] results in decreased expression of CAT mRNA (PMID 31521933)
- [Malathion co-treated with Chlorpyrifos co-treated with cyhalothrin] results in decreased expression of CAT mRNA (PMID 31521933)
- [Copper co-treated with Chlorpyrifos] results in decreased expression of CAVIN2B mRNA (PMID 21356183)
- [Copper co-treated with Chlorpyrifos] results in decreased expression of CBX4 mRNA (PMID 21356183)
- [Copper co-treated with Chlorpyrifos] results in increased expression of CCN2A mRNA (PMID 21356183)
- [Copper co-treated with Chlorpyrifos] results in decreased expression of CCNA1 mRNA (PMID 21356183)
- [Copper co-treated with Chlorpyrifos] results in decreased expression of CCNB1 mRNA (PMID 21356183)
- [Copper co-treated with Chlorpyrifos] results in decreased expression of CCNB2 mRNA (PMID 21356183)
- [Copper co-treated with Chlorpyrifos] results in increased expression of CD81 mRNA (PMID 21356183)
- [Copper co-treated with Chlorpyrifos] results in increased expression of CD82A mRNA (PMID 21356183)
- [Copper co-treated with Chlorpyrifos] results in increased expression of CDK12 mRNA (PMID 21356183)
- [Copper co-treated with Chlorpyrifos] results in decreased expression of CDKN3 mRNA (PMID 21356183)
- [Copper co-treated with Chlorpyrifos] results in increased expression of CDR2L mRNA (PMID 21356183)
- [Copper co-treated with Chlorpyrifos] results in decreased expression of CEBP1 mRNA (PMID 21356183)
- [Copper co-treated with Chlorpyrifos] results in decreased expression of CIAPIN1 mRNA (PMID 21356183)
- [Copper co-treated with Chlorpyrifos] results in decreased expression of CLDN10L2 mRNA (PMID 21356183)
- [Copper co-treated with Chlorpyrifos] results in decreased expression of CLDND mRNA (PMID 21356183)
- [Copper co-treated with Chlorpyrifos] results in decreased expression of CLDNG mRNA (PMID 21356183)
- [Ethylenethiourea co-treated with Chlorpyrifos] results in increased expression of CPT1AA mRNA (PMID 32738127)
- [Chlorpyrifos co-treated with cyhalothrin] results in increased expression of CRHB mRNA (PMID 31521933)
- [Malathion co-treated with Chlorpyrifos co-treated with cyhalothrin] results in increased expression of CRHB mRNA (PMID 31521933)
- [Malathion co-treated with Chlorpyrifos] results in increased expression of CRHB mRNA (PMID 31521933)
- [Copper co-treated with Chlorpyrifos] results in increased expression of CTSB mRNA (PMID 21356183)
- [Copper co-treated with Chlorpyrifos] results in increased expression of CTSC mRNA (PMID 21356183)
- [Copper co-treated with Chlorpyrifos] results in increased expression of CTSZ mRNA (PMID 21356183)
- [Chlorpyrifos co-treated with cyhalothrin] affects the expression of CXCL18B mRNA (PMID 31521933)
- [Malathion co-treated with Chlorpyrifos co-treated with cyhalothrin] results in increased expression of CXCL18B mRNA (PMID 31521933)
- [Chlorpyrifos co-treated with cyhalothrin] results in decreased expression of CYP19A1A mRNA (PMID 31521933)
- [Malathion co-treated with Chlorpyrifos co-treated with cyhalothrin] affects the expression of CYP19A1A mRNA (PMID 31521933)
- Chlorpyrifos inhibits the reaction [beta-Naphthoflavone results in increased activity of CYP1A protein] (PMID 28982082)
- [Copper co-treated with Chlorpyrifos] results in decreased expression of CYP26B1 mRNA (PMID 21356183)
- [Copper co-treated with Chlorpyrifos] results in decreased expression of DCPS mRNA (PMID 21356183)
- [Copper co-treated with Chlorpyrifos] results in decreased expression of DECR1 mRNA (PMID 21356183)
- [Copper co-treated with Chlorpyrifos] results in increased expression of DGLUCY mRNA (PMID 21356183)
- [Copper co-treated with Chlorpyrifos] results in increased expression of DHDH.1 mRNA (PMID 21356183)
- [Copper co-treated with Chlorpyrifos] results in decreased expression of DIO2 mRNA (PMID 21356183)
- [Ethylenethiourea co-treated with Chlorpyrifos] results in increased expression of DIO3B mRNA (PMID 32738127)
- [Copper co-treated with Chlorpyrifos] results in increased expression of DNAJA3A mRNA (PMID 21356183)
- [Copper co-treated with Chlorpyrifos] results in increased expression of EBAG9 mRNA (PMID 21356183)
- [Copper co-treated with Chlorpyrifos] results in decreased expression of EFHB mRNA (PMID 21356183)
- [Copper co-treated with Chlorpyrifos] results in increased expression of EGR2A mRNA (PMID 21356183)
- [Copper co-treated with Chlorpyrifos] results in increased expression of EIF4EBP3L mRNA (PMID 21356183)
- [Copper co-treated with Chlorpyrifos] results in decreased expression of ELOVL6L mRNA (PMID 21356183)
- [Copper co-treated with Chlorpyrifos] results in increased expression of ENPP1 mRNA (PMID 21356183)
- [Copper co-treated with Chlorpyrifos] results in decreased expression of ERBIN mRNA (PMID 21356183)
- [Malathion co-treated with Chlorpyrifos co-treated with cyhalothrin] results in decreased expression of ESR1 mRNA (PMID 31521933)
- [Malathion co-treated with Chlorpyrifos] results in increased expression of ESR1 mRNA (PMID 31521933)
- [Copper co-treated with Chlorpyrifos] results in decreased expression of FABP10A mRNA (PMID 21356183)
- [Ethylenethiourea co-treated with Chlorpyrifos] results in increased expression of FASN mRNA (PMID 32738127)
- [Copper co-treated with Chlorpyrifos] results in increased expression of FBXW11B mRNA (PMID 21356183)
- [Copper co-treated with Chlorpyrifos] results in increased expression of FDPS mRNA (PMID 21356183)
- [Copper co-treated with Chlorpyrifos] results in increased expression of FLOT1 mRNA (PMID 21356183)
- [Ethylenethiourea co-treated with Chlorpyrifos] affects the expression of FOXO3A protein modified form (PMID 32738127)
- [Ethylenethiourea co-treated with Chlorpyrifos] results in decreased expression of FOXO3A protein (PMID 32738127)
- [Copper co-treated with Chlorpyrifos] results in decreased expression of GADD45A mRNA (PMID 21356183)
- [Copper co-treated with Chlorpyrifos] results in decreased expression of GADD45B mRNA (PMID 21356183)
- [Copper co-treated with Chlorpyrifos] results in decreased expression of GCDHB mRNA (PMID 21356183)
- [Copper co-treated with Chlorpyrifos] results in decreased expression of GEMIN4 mRNA (PMID 21356183)
- [Copper co-treated with Chlorpyrifos] results in increased expression of GET3 mRNA (PMID 21356183)
- [Copper co-treated with Chlorpyrifos] results in increased expression of GGCTB mRNA (PMID 21356183)
- [Copper co-treated with Chlorpyrifos] results in decreased expression of GMNN mRNA (PMID 21356183)
- [Copper co-treated with Chlorpyrifos] results in decreased expression of GNB1 mRNA (PMID 21356183)
- [Copper co-treated with Chlorpyrifos] results in decreased expression of GNG13B mRNA (PMID 21356183)
- [Copper co-treated with Chlorpyrifos] results in increased expression of GNRH3 mRNA (PMID 21356183)
- [Copper co-treated with Chlorpyrifos] results in decreased expression of GRNAS mRNA (PMID 21356183)
- [Copper co-treated with Chlorpyrifos] results in decreased expression of GSNB mRNA (PMID 21356183)
- [Copper co-treated with Chlorpyrifos] results in decreased expression of GSTT1B mRNA (PMID 21356183)
- [Copper co-treated with Chlorpyrifos] results in decreased expression of GTF3AB mRNA (PMID 21356183)
- [Copper co-treated with Chlorpyrifos] results in decreased expression of H1M mRNA (PMID 21356183)
- [Copper co-treated with Chlorpyrifos] results in decreased expression of HDR mRNA (PMID 21356183)
- [Copper co-treated with Chlorpyrifos] results in increased expression of HER6 mRNA (PMID 21356183)
- [Copper co-treated with Chlorpyrifos] results in increased expression of HIF1AL mRNA (PMID 21356183)
- [Copper co-treated with Chlorpyrifos] results in increased expression of HNRNPL mRNA (PMID 21356183)
- [Copper co-treated with Chlorpyrifos] results in increased expression of HNRPKL mRNA (PMID 21356183)
- [Copper co-treated with Chlorpyrifos] results in decreased expression of HRC mRNA (PMID 21356183)
- [Ethylenethiourea co-treated with Chlorpyrifos] affects the expression of IGFBP1A mRNA (PMID 32738127)
- [Chlorpyrifos co-treated with cyhalothrin] affects the expression of IL1B mRNA (PMID 31521933)
- [Malathion co-treated with Chlorpyrifos co-treated with cyhalothrin] results in decreased expression of IL1B mRNA (PMID 31521933)
- [Malathion co-treated with Chlorpyrifos] results in decreased expression of IL1B mRNA (PMID 31521933)
- [Copper co-treated with Chlorpyrifos] results in increased expression of ILK mRNA (PMID 21356183)
- [Copper co-treated with Chlorpyrifos] results in decreased expression of INAB mRNA (PMID 21356183)
- [Copper co-treated with Chlorpyrifos] results in increased expression of INSIG1 mRNA (PMID 21356183)
- [Copper co-treated with Chlorpyrifos] results in increased expression of ITM2CB mRNA (PMID 21356183)
- [Copper co-treated with Chlorpyrifos] results in increased expression of KDM2BB mRNA (PMID 21356183)
- [Copper co-treated with Chlorpyrifos] results in decreased expression of KIF11 mRNA (PMID 21356183)
- [Copper co-treated with Chlorpyrifos] results in decreased expression of KLF2A mRNA (PMID 21356183)
- [Copper co-treated with Chlorpyrifos] results in decreased expression of LAMA5 mRNA (PMID 21356183)
- [Copper co-treated with Chlorpyrifos] results in increased expression of LDHA mRNA (PMID 21356183)
- [Copper co-treated with Chlorpyrifos] results in increased expression of LGALS2A mRNA (PMID 21356183)
- [Copper co-treated with Chlorpyrifos] results in increased expression of LGALS3BP.1 mRNA (PMID 21356183)
- [Copper co-treated with Chlorpyrifos] results in increased expression of LGMN mRNA (PMID 21356183)
- [Copper co-treated with Chlorpyrifos] results in decreased expression of LMBR1L mRNA (PMID 21356183)
- [Copper co-treated with Chlorpyrifos] results in decreased expression of LOXL2B mRNA (PMID 21356183)
- [Copper co-treated with Chlorpyrifos] results in decreased expression of LPCAT1 mRNA (PMID 21356183)
- [Copper co-treated with Chlorpyrifos] results in increased expression of LPL mRNA (PMID 21356183)
- [Copper co-treated with Chlorpyrifos] results in increased expression of LRRC8A mRNA (PMID 21356183)
- [Copper co-treated with Chlorpyrifos] results in increased expression of MARCKSA mRNA (PMID 21356183)
- [Copper co-treated with Chlorpyrifos] results in increased expression of METRNL mRNA (PMID 21356183)
- [Copper co-treated with Chlorpyrifos] results in increased expression of MHC1UDA mRNA (PMID 21356183)
- [Copper co-treated with Chlorpyrifos] results in increased expression of MIBP mRNA (PMID 21356183)
- [Copper co-treated with Chlorpyrifos] results in increased expression of MOB3A mRNA (PMID 21356183)
- [Copper co-treated with Chlorpyrifos] results in decreased expression of MPV17 mRNA (PMID 21356183)
- [Copper co-treated with Chlorpyrifos] results in increased expression of MSMO1 mRNA (PMID 21356183)
- [Copper co-treated with Chlorpyrifos] results in increased expression of MYCN mRNA (PMID 21356183)
- [Copper co-treated with Chlorpyrifos] results in decreased expression of MYLK3 mRNA (PMID 21356183)
- [Copper co-treated with Chlorpyrifos] results in decreased expression of MYO7A mRNA (PMID 21356183)
- [Copper co-treated with Chlorpyrifos] results in decreased expression of NANOG mRNA (PMID 21356183)
- [Copper co-treated with Chlorpyrifos] results in decreased expression of NDC80 mRNA (PMID 21356183)
- [Copper co-treated with Chlorpyrifos] results in decreased expression of NDNL2 mRNA (PMID 21356183)
- [Copper co-treated with Chlorpyrifos] results in decreased expression of NDUFB4 mRNA (PMID 21356183)
- [Copper co-treated with Chlorpyrifos] results in decreased expression of NFE2L2A mRNA (PMID 21356183)
- [Copper co-treated with Chlorpyrifos] results in decreased expression of NFKBIAB mRNA (PMID 21356183)
- [Copper co-treated with Chlorpyrifos] results in decreased expression of NOP56 mRNA (PMID 21356183)
- [Copper co-treated with Chlorpyrifos] results in increased expression of NPC2 mRNA (PMID 21356183)
- [Copper co-treated with Chlorpyrifos] results in increased expression of NPFFL mRNA (PMID 21356183)
- [Copper co-treated with Chlorpyrifos] results in decreased expression of NQO1 mRNA (PMID 21356183)
